Alpha-ribazole phosphatase (cobC, PA1276); also called Alpha-ribazole-5'-phosphate phosphatase

Organism: Pseudomonas aeruginosa PAO1
Location: Cytoplasmic
General function: Involved in catalytic activity
Specific function: Converts N1-(5-phospho-alpha-D-ribosyl)-5,6- dimethylbenzimidazole into N1-alpha-D-ribosyl-5,6- dimethylbenzimidazole; involved in the assembly of the nucleotide loop of cobalamin

Gene Ontology:
Function: alpha-ribazole phosphatase activity; catalytic activity; hydrolase activity; hydrolase activity, acting on ester bonds; phosphatase activity; phosphoric ester hydrolase activity
Process: cobalamin biosynthetic process; metabolic process; nitrogen compound metabolic process; porphyrin biosynthetic process; porphyrin metabolic process; tetrapyrrole metabolic process